One subsystem of Recon3D, a genome-scale metabolic model of Homo sapiens, version 3.01: 9 reactions and 207 genes.

reaction | equation | compartment | EC | gene rule | PMID
HMR_7616 | L-Tyrosine -> Water + Protein-Tyrosine | cytosol | 1.8.1.4 | - | -
Receptor Protein-Tyrosine Kinase | Adenosine Triphosphate + Protein-Tyrosine -> Adenosine Diphosphate + Protein Tyrosine Phosphate | cytosol | 2.7.10.1, 2.7.10.2, 2.7.12.1, 2.7.12.2 | FGR or MATK or DYRK4 or BTK or FYN or CLK1 or INSRR or MUSK or MAP2K3 or FLT4 or EPHA3 or ROS1 or STYK1 or TNK2 or LTK or ERBB3 or MAP2K4 or TIE1 or FGFR2 or FGFR3 or TESK2 or EPHA8 or TXK or MAP2K7 or FGFR1 or EPHA6 or TYRO3 or JAK2 or ABL1 or PTK6 or HCK or BMX or FLT1 or CSK or DYRK1B or TYK2 or JAK3 or MET or EPHB6 or TESK1 or MAP2K6 or FRK or PTK7 or TTK or CLK4 or ITK or PDGFRB or ZAP70 or EPHA4 or TEK or PTK2B or FLT3 or SRMS or MAP2K2 or DYRK2 or KDR or EPHB2 or PDGFRA or EPHA7 or TEC or BLK or MAP2K5 or IGF1R or NTRK3 or ERBB2 or LMTK3 or EPHA2 or ABL2 or DYRK3 or EPHA5 or EGFR or EPHA1 or NTRK2 or FER or MERTK or EPHB1 or KIT or DYRK1A or FGFR4 or JAK1 or DDR2 or RYK or MST1R or LMTK2 or SYK or RET or AXL or SPRYD3 or PBK or MAP2K1 or ROR2 or PTK2 or ALK or INSR or PEAK1 or TNK1 or YES1 or CLK2 or ERBB4 or CLK3 or PRAG1 or FES or CSF1R or EPHB3 or LCK or EPHA10 or ROR1 or EPHB4 or SRC or NTRK1 or DDR1 or INSL3 or LYN | -
Protein-Tyrosine-Phosphate Phosphohydrolase | Water + Protein Tyrosine Phosphate -> Orthophosphate + Protein-Tyrosine | cytosol | 3.1.3.48 | PTPRN or PTPRU or EYA2 or PTPN3 or PTPN21 or PTPN18 or PTPN23 or CDC14A or DUSP13B or PTPRH or PTPRC or CDC14B or DUSP12 or SSH1 or PTPN4 or MTMR3 or CDKN3 or CDC25B or EYA1 or PTPRS or PTPRZ1 or DUSP3 or PTPMT1 or PTPN5 or DUSP16 or PTPN6 or PTP4A1 or EYA4 or EPM2A or DUSP22 or DNAJC6 or DUSP1 or DUSP4 or PTPRB or PTPN12 or STYXL1 or DUSP9 or PTPRE or PTPRA or DUSP26 or PTPN22 or DUSP5 or DUSP6 or SSH2 or PTPRF or DUSP10 or ACP1 or PTPN7 or DUSP11 or PTPRG or PTPRJ or DUSP15 or PTPRO or PTPN14 or PTPRK or PTPRR or PTPRD or PTPRN2 or DUSP2 or PTPDC1 or EYA3 or CDC25C or DUSP23 or DUSP14 or DUSP19 or PTPN13 or CDC25A or DUSP7 or TPTE or DUSP18 or PTPN9 or FRMPD2 or SSH3 or PTPRM or PTPN2 or PTPN11 or PTP4A2 or PTP4A3 or DUSP8 or DUSP28 or DUSP29 or DUSP21 or PTPRT or PTPN1 or STYXL2 or CHMP4A | -
3'-Phosphoadenylylsulfate:Protein-Tyrosine O-Sulfotransferase | 3'-Phosphoadenylyl Sulfate + Protein-Tyrosine <-> Adenosine 3,5-Bismonophosphate + Protein-Tyrosine-O-Sulfate | cytosol | 2.8.2.20 | TPST2 or TPST1 | -
[Protein ADP-Ribosylarginine] Hydrolase | Water + Protein-Omega-N-(Adenosine-5'-Diphosphate-D-Ribosyl)-L-Arginine -> Adenosine-5'-Diphosphate-Ribose + Protein-L-Arginine | cytosol | 3.2.2.19 | ADPRH | -
Protein Arginine Iminohydrolase | Water + Proton + Protein-L-Arginine -> Ammonium + Protein L-Citrulline | cytosol | 3.5.3.15 | PADI2 or PADI3 or PADI1 or PADI4 or PADI6 | -
HMR_9735 | Water + Protein L-Citrulline -> L-Citrulline | cytosol | 1.1.1.11 | - | -
[Protein ADP-Ribosylarginine] Hydrolase | Water + N(Omega)-(Adenosine-5'-Diphosphate-D-Ribosyl)-L-Arginine -> Adenosine-5'-Diphosphate-Ribose + L-Arginine | cytosol | 3.2.2.19 | ADPRH | -
HMR_7621 | L-Arginine -> Water + Proton + Protein-L-Arginine | cytosol | 2.3.1.181 | - | -

Genes: FGR, MATK, DYRK4, BTK, FYN, CLK1, INSRR, MUSK, MAP2K3, FLT4, EPHA3, ROS1, STYK1, TNK2, LTK, ERBB3, MAP2K4, TIE1, FGFR2, FGFR3, TESK2, EPHA8, TXK, MAP2K7, FGFR1, EPHA6, TYRO3, JAK2, ABL1, PTK6, HCK, BMX, FLT1, CSK, DYRK1B, TYK2, JAK3, MET, EPHB6, TESK1, MAP2K6, FRK, PTK7, TTK, CLK4, ITK, PDGFRB, ZAP70, EPHA4, TEK, PTK2B, FLT3, SRMS, MAP2K2, DYRK2, KDR, EPHB2, PDGFRA, EPHA7, TEC, BLK, MAP2K5, IGF1R, NTRK3, ERBB2, LMTK3, EPHA2, ABL2, DYRK3, EPHA5, EGFR, EPHA1, NTRK2, FER, MERTK, EPHB1, KIT, DYRK1A, FGFR4, JAK1, DDR2, RYK, MST1R, LMTK2, SYK, RET, AXL, SPRYD3, PBK, MAP2K1, ROR2, PTK2, ALK, INSR, PEAK1, TNK1, YES1, CLK2, ERBB4, CLK3, PRAG1, FES, CSF1R, EPHB3, LCK, EPHA10, ROR1, EPHB4, SRC, NTRK1, DDR1, INSL3, LYN, PTPRN, PTPRU, EYA2, PTPN3, PTPN21, PTPN18, PTPN23, CDC14A, DUSP13B, PTPRH, PTPRC, CDC14B, DUSP12, SSH1, PTPN4, MTMR3, CDKN3, CDC25B, EYA1, PTPRS, PTPRZ1, DUSP3, PTPMT1, PTPN5, DUSP16, PTPN6, PTP4A1, EYA4, EPM2A, DUSP22, DNAJC6, DUSP1, DUSP4, PTPRB, PTPN12, STYXL1, DUSP9, PTPRE, PTPRA, DUSP26, PTPN22, DUSP5, DUSP6, SSH2, PTPRF, DUSP10, ACP1, PTPN7, DUSP11, PTPRG, PTPRJ, DUSP15, PTPRO, PTPN14, PTPRK, PTPRR, PTPRD, PTPRN2, DUSP2, PTPDC1, EYA3, CDC25C, DUSP23, DUSP14, DUSP19, PTPN13, CDC25A, DUSP7, TPTE, DUSP18, PTPN9, FRMPD2, SSH3, PTPRM, PTPN2, PTPN11, PTP4A2, PTP4A3, DUSP8, DUSP28, DUSP29, DUSP21, PTPRT, PTPN1, STYXL2, CHMP4A, TPST2, TPST1, PADI2, PADI3, PADI1, PADI4, PADI6, ADPRH

Subsystem: Protein modification